A biosynthetic gene cluster
Organism: Bipolaris sorokiniana (NCBI taxon 45130)
Biosynthetic class: PKS
Locus: MK523385.1, positions 1-73894
Annotation: completeness unknown, quality questionable.

Genes, in cluster order
QCF41192.1 (572 aa, + strand): CcxA
QCF41193.1 (1580 aa, - strand): CcxB
QCF41194.1 (556 aa, + strand): CcxC. predicted role: biosynthetic, additional; domains p450
QCF41195.1 (177 aa, - strand): CcxD
QCF41196.1 (276 aa, - strand): CcxE
QCF41197.1 (386 aa, + strand): CcxF
QCF41198.1 (515 aa, - strand): CcxG
QCF41199.1 (519 aa, - strand): CcxH. predicted role: other
QCF41200.1 (635 aa, - strand): CcxI. predicted role: biosynthetic, additional; domains Trp_halogenase
QCF41201.1 (1802 aa, - strand): CcxJ. predicted role: biosynthetic; domain order SAT - PKS_KS(Iterative-KS) - PKS_AT - PT - PP-binding
QCF41202.1 (487 aa, + strand): CcxK. predicted role: biosynthetic, additional
QCF41203.1 (456 aa, - strand): CcxL
QCF41204.1 (159 aa, - strand): CcxM
QCF41205.1 (537 aa, - strand): CcxN. predicted role: biosynthetic, additional
QCF41206.1 (317 aa, + strand): CcxO. predicted role: biosynthetic, additional
QCF41207.1 (260 aa, - strand): CcxP
QCF41208.1 (406 aa, + strand): CcxQ. predicted role: biosynthetic, additional; domain order PKS_KR
QCF41209.1 (153 aa, - strand): CcxR
QCF41210.1 (467 aa, + strand): CcxS. predicted role: other
QCF41211.1 (730 aa, - strand): CcxT

References: PMID 31001746, doi:10.3390/biom10010081

This cluster makes 4-chloropinselin, pinselin, chloromonilinic acid B, chloromonilinic acid D and 1 more (MIBiG BGC0002726).

Compounds
4-chloropinselin
pinselin
chloromonilinic acid B: bioactivity: antibacterial, phytotoxic, insecticidal
chloromonilinic acid D
4-hydroxyvertixanthone